Leu_leader regulon
Vibrio harveyi ATCC BAA-1116, RegPrecise 3

Biological process: Branched-chain amino acid biosynthesis
Regulator family: RF00512
Regulog: Leu_leader - Vibrionales
Regulator type: RNA regulatory element
Size: 4 genes in 1 operons
Method: comparative genomics reconstruction; positions are relative to the first gene's start codon

Regulated operons:
- leuA-leuB-leuC-leuD. Element: CAACTATGTCAGCTC... at -111 (score 35). Genes: leuA (VIBHAR_00817): 2-isopropylmalate synthase (EC 2.3.3.13); leuB (VIBHAR_00816): 3-isopropylmalate dehydrogenase (EC 1.1.1.85); leuC (VIBHAR_00815): 3-isopropylmalate dehydratase large subunit (EC 4.2.1.33); leuD (VIBHAR_00814): 3-isopropylmalate dehydratase small subunit (EC 4.2.1.33).
